EC 1.14.19.37: acyl-CoA 5-desaturase

Other names: acyl-CoA 5-desaturase (non-methylene-interrupted)
Class: Oxidoreductases (EC 1.-.-.-) > Acting on paired donors, with incorporation or reduction of molecular oxygen. The oxygen incorporated need not be derived from O2 (EC 1.14.-.-) > With oxidation of a pair of donors resulting in the reduction of molecular oxygen to two molecules of water (EC 1.14.19.-)
Reaction catalysed:
- (11Z,14Z)-eicosadienoyl-CoA + AH2 + O2 = (5Z,11Z,14Z)-eicosatrienoyl-CoA + A + 2 H2O
- (11Z,14Z,17Z)-eicosatrienoyl-CoA + AH2 + O2 = (5Z,11Z,14Z,17Z)-eicosatetraenoyl-CoA + A + 2 H2O
Rhea reactions: (11Z,14Z)-eicosadienoyl-CoA + AH2 + O2 = (5Z,11Z,14Z)-eicosatrienoyl-CoA + A + 2 H2O (RHEA:42160); (11Z,14Z,17Z)-eicosatrienoyl-CoA + AH2 + O2 = (5Z,11Z,14Z,17Z)-eicosatetraenoyl-CoA + A + 2 H2O (RHEA:42164); (11Z,14Z)-eicosadienoyl-CoA + 2 Fe(II)-[cytochrome b5] + O2 + 2 H(+) = (5Z,11Z,14Z)-eicosatrienoyl-CoA + 2 Fe(III)-[cytochrome b5] + 2 H2O (RHEA:46524); (11Z,14Z,17Z)-eicosatrienoyl-CoA + 2 Fe(II)-[cytochrome b5] + O2 + 2 H(+) = (5Z,11Z,14Z,17Z)-eicosatetraenoyl-CoA + 2 Fe(III)-[cytochrome b5] + 2 H2O (RHEA:46528)
Comments:
- The enzyme, characterized from the plant Anemone leveillei, introduces a cis double bond at carbon 5 of acyl-CoAs that do not contain a double bond at position 8.
- In vivo it forms non-methylene-interrupted polyunsaturated fatty acids such as sciadonate and juniperonate.
- When expressed in Arabidopsis thaliana the enzyme could also act on unsaturated substrates such as palmitoyl-CoA. cf. EC 1.14.19.44.
Cofactors recorded on its proteins: Fe(2+) (2)
Pathways recorded on its proteins:
- Lipid metabolism; polyunsaturated fatty acid biosynthesis (3)

Swiss-Prot proteins (3 in 2 organisms):
- Anemone leveillei (Windflower): AL10 (P0DOW2), AL21 (P0DOW3)
- Caenorhabditis elegans: fat-4 (G5EG11)
